A KEGG ortholog group

[Pathways]
  Sphingolipid signaling pathway (map04071)
  Phospholipase D signaling pathway (map04072)
  Fc epsilon RI signaling pathway (map04664)
  Asthma (map05310)

[Diseases]
  Asthma (H00079)

[Functional classification]
  KEGG Orthology (KO) > Brite Hierarchies > Protein families: signaling and cellular processes > Transporters
  Transporters > Other transporters > Pores ion channels

Name of this ortholog: high affinity immunoglobulin epsilon receptor subunit beta
KEGG ortholog K08090
Symbol: MS4A2, FCER1B

[Genes in model organisms]
  Homo sapiens (human): MS4A2
  Mus musculus (house mouse): Ms4a2
  Rattus norvegicus (rat): Ms4a2

[Cross-references]
  GO: 0019767 0019863
  TC: 1.A.37.3.2

[References]
  Kuster H et al. The gene and cDNA for the human high affinity immunoglobulin E receptor beta chain and expression of the complete human receptor. J Biol Chem 267:12782-7 (1992) PMID:1535625
  Okayama Y et al. Highly expressed cytoplasmic FcepsilonRIbeta in human mast cells functions as a negative regulator of the FcRgamma-mediated cell activation signal. Clin Exp Allergy 44:238-49 (2014) doi:10.1111/cea.12210
